A compound

## Properties
* Formula: C10H11NO4
* Exact mass: 209.0688
* Mol weight: 209.20

## Reactions
* 4-Hydroxyphenylacetyl-CoA + Glycine <=> this compound + CoA (R04777, EC 2.3.1.-)

## Pathways
* Tyrosine metabolism (map00350)

Name of this compound: p-Hydroxyphenylacetylglycine
KEGG compound C05596
Also called: 4-Hydroxyphenylacetylglycine

## Cross-references
* PubChem: 7920
* ChEBI: 28595
* NIKKAJI: J628.638K
